EC 1.3.98.3: coproporphyrinogen dehydrogenase (BRENDA) (part 2 of 2)
Reaction: Coproporphyrinogen III + 2 S-adenosyl-L-methionine = protoporphyrinogen IX + 2 CO2 + 2 L-methionine + 2 5'-deoxyadenosine

Protein in Synechocystis sp.: two hemN genes, sll1876 and sll1917 [Goto 2010]
Natural substrates and products in Synechocystis sp.: coproporphyrinogen III + 2 S-adenosyl-L-methionine -> protoporphyrinogen IX + 2 CO2 + 2 L-methionine + 2 5'-deoxyadenosine (sll1876 encodes HemN operating under micro-oxic conditions) [Goto 2010]
Substrates and products in Synechocystis sp.: coproporphyrinogen III + 2 S-adenosyl-L-methionine -> protoporphyrinogen IX + 2 CO2 + 2 L-methionine + 2 5'-deoxyadenosine (only Sll1876 shows CPO activity under anaerobic conditions, Sll1917 is inactive) [Goto 2010]
Cofactors in Synechocystis sp.: iron-sulfur centre (in Sll1876 and Sll1917) [Goto 2010]; S-adenosyl-L-methionine [Goto 2010]
Activators (+) in Synechocystis sp.: DTT (added to the assay at 2 mM) [Goto 2010]; NADH (added to the assay at 0.5 mM) [Goto 2010]
Function in Synechocystis sp.: physiological function (catalyzes the decarboxylation of coproporphyrinogen III to form protoporphyrinogen IX in heme biosynthesis and is shared in chlorophyll biosynthesis in photosynthetic organisms) [Goto 2010]
Variants in Synechocystis sp.: construction of deletion mutants of the HemN genes, growth of the mutant DELTAsll1876 is significantly slower than that of the wild-type under microoxic conditions, while it grows normally under aerobic conditions. Coproporphyrin III is accumulated at a low but significant level in the DELTAsll1876 mutant grown under micro-oxic conditions. No detectable phenotype in DELTAsll1917 under the conditions, phenotypes, overview [Goto 2010]
pH optimum in Synechocystis sp.: 8 (assay at) [Goto 2010]
Temperature optimum in Synechocystis sp.: 37 °C (assay at) [Goto 2010]
Cloning in Synechocystis sp.: genes sll1876 and sll1917, overexpression of N-terminally Strep-tagged HemNs in Escherichia coli [Goto 2010]
Purification in Synechocystis sp.: recombinant terminally Strep-tagged HemNs from Escherichia coli to homogeneity [Goto 2010]
Names used in Synechocystis sp.: coproporphyrinogen III oxidase [Goto 2010]; CPO [Goto 2010]; Sll1876 [Goto 2010]; Sll1917 [Goto 2010]

Protein in Lactococcus lactis: gene hemW or hemN [Abicht 2012]
Natural substrates and products in Lactococcus lactis: HemW shows no coproporphyrinogen III oxidase activity in vivo or in vitro [Abicht 2012]
Cofactors in Lactococcus lactis: heme (in vivo, HemW occurs as a heme-free cytosolic form, as well as a heme-containing membrane-associated form) [Abicht 2012]; S-adenosyl-L-methionine [Abicht 2012]
Metals and ions in Lactococcus lactis: Fe2+ (a heme containing enzyme, HemN contains a [4Fe-4S] cluster) [Abicht 2012]
Function in Lactococcus lactis: evolution (HemW-like proteins form a distinct phylogenetic clade. It contains the four cysteine residues of the radical S-adenosyl-L-methionine enzyme motif of CPDH enzymes, structure comparisons, overview. The fourth cysteine residue of the Fe-S cluster motif of Escherichia coli HemN, CX3CX2CXC, is replaced by phenylalanine in HemW and related proteins) [Abicht 2012]; metabolism (genes hemH and hemW (hemN) show conjectured functions in heme metabolism) [Abicht 2012]; physiological function (addition of Lactococcus lactis membranes to heme-containing HemW triggers the release of heme from HemW in vitro. Role of HemW in heme trafficking) [Abicht 2012]
Localisation in Lactococcus lactis: cytosol (in vivo, HemW occurs as a heme-free cytosolic form, as well as a heme-containing membrane-associated form) [Abicht 2012]; membrane (in vivo, HemW occurs as a heme-free cytosolic form, as well as a heme-containing membrane-associated form) [Abicht 2012]
Cloning in Lactococcus lactis: gene hemW or hemN, recombinant expression in the hemN-deficient Escherichia coli mutant strain JW3838 and in strain BL21(DE3) as His-tagged protein. Lactococcus lactis HemW at high levels does not complement the growth deficit of the Escherichia coli DELTAhemN mutant [Abicht 2012]
Purification in Lactococcus lactis: recombinant His-tagged HemN from Escherichia coli strain BL21(DE3) membranes by nickel affinity chromatography and gel filtration [Abicht 2012]
Names used in Lactococcus lactis: HemW [Abicht 2012]

Protein in Staphylococcus aureus: studied in [Choby 2019]
Natural substrates and products in Staphylococcus aureus: coproporphyrinogen III + 2 S-adenosyl-L-methionine -> protoporphyrinogen IX + 2 CO2 + 2 L-methionine + 2 5'-deoxyadenosine [Choby 2019]
Cofactors in Staphylococcus aureus: S-adenosyl-L-methionine [Choby 2019]
Names used in Staphylococcus aureus: CgoX [Choby 2019]; coproporphyrinogen III oxidase [Choby 2019]

Protein in Cereibacter sphaeroides: studied in [Layer 2005a]
Substrates and products in Cereibacter sphaeroides: coproporphyrinogen-III + S-adenosyl-L-methionine -> protoporphyrinogen IX + CO2 + L-methionine + 5'-deoxyadenosine [Layer 2005a]
Names used in Cereibacter sphaeroides: HemN [Layer 2005a]; oxygen-independent coproporphyrinogen III oxidase [Layer 2005a]

Protein in Bacillus subtilis / Cupriavidus necator / Salmonella enterica subsp. enterica serovar Typhimurium: studied in [Layer 2005a]
Names used in Bacillus subtilis / Cupriavidus necator / Salmonella enterica subsp. enterica serovar Typhimurium: HemN [Layer 2005a]; oxygen-independent coproporphyrinogen III oxidase [Layer 2005a]

Protein in Vibrio vulnificus ATCC 29307: studied in [Kim 2015]
Natural substrates and products in Vibrio vulnificus ATCC 29307: coproporphyrinogen III + S-adenosyl-L-methionine -> protoporphyrinogen IX + CO2 + L-methionine + 5'-deoxyadenosine [Kim 2015]

References:
[Layer 2005a] Layer, G.; Kervio, E.; Morlock, G.; Heinz, D.W.; Jahn, D.; Retey, J.; Schubert, W.D. Structural and functional comparison of HemN to other radical SAM enzymes (2005), Biol. Chem., 386, 971-980.
[Goto 2010] Goto, T.; Aoki, R.; Minamizaki, K.; Fujita, Y. Functional differentiation of two analogous coproporphyrinogen III oxidases for heme and chlorophyll biosynthesis pathways in the cyanobacterium Synechocystis sp. PCC 6803 (2010), Plant Cell Physiol., 51, 650-663.
[Abicht 2012] Abicht, H.K.; Martinez, J.; Layer, G.; Jahn, D.; Solioz, M. Lactococcus lactis HemW (HemN) is a haem-binding protein with a putative role in haem trafficking (2012), Biochem. J., 442, 335-343.
[Kim 2015] Kim, E.J.; Oh, E.K.; Lee, J.K. Role of HemF and HemN in the heme biosynthesis of Vibrio vulnificus under S-adenosylmethionine-limiting conditions (2015), Mol. Microbiol., 96, 497-512.
[Choby 2019] Choby, J.E.; Skaar, E.P. Staphylococcus aureus Coproporphyrinogen III Oxidase is required for aerobic and anaerobic heme synthesis (2019), mSphere, 4, e00235-19 .